Neuroprotective and Immunomodulatory Action of the Endocannabinoid System under Neuroinflammation
Neuroprotective and Immunomodulatory Action of the Endocannabinoid System under Neuroinflammation. Ludmila A. Kasatkina, et al. Int J Mol Sci. 2021 Jun;22(11):5431. PMC8196612, F3

Signaling pathway and anti-inflammatory actions of NAEs. Arachidonoylethanolamide (AEA) signals via the cannabinoid receptors CB1/2, the non-cannabinoid G protein coupled receptor (GPR)55, the transient receptor potential cation channel subfamily V member 1 (TRPV1), and the peroxisome proliferator-activated receptor (PPAR)-α and γ. Palmitoylethanolamide (PEA) has been shown to inhibit the fatty acid amide hydrolase (FAAH) and to signal via GPR55, TRPV1, and PPAR-α, while CB1/2binding is still controversial. Oleoylethanolamide (OEA) activates TRPV1 and PPAR-α, while stearoylethanolamide (SEA) inhibits FAAH and activates PPAR-α. Linoleylethanolamide (LEA) was shown to activate TRPV1, GPR119, and to inhibit FAAH, while docosahexaenoylethanolamide (DHEA) signaling involves the activation of GPR110.

Text mining of the figure suggests these Homo sapiens genes: GPR55, TRPV1, FAAH, SEA, GPR119
Text mining of the figure suggests these Mus musculus genes: Gpr55, Trpv1, Faah, sea, Gpr119
